Text mining of the figure suggests these Homo sapiens genes: PTH, PDE4D, TRPS1, HDAC4, TF

Caption: Upon ligand binding (parathyroid hormone (PTH) and parathyroid hormone-related protein (PTHrP) are shown on the figure), the G protein coupled PTH/PTHrP receptor type 1 (PTHR1) activates the heterotrimeric Gs protein. The Gsα subunit triggers the activation of adenylyl cyclase, which leads to cAMP synthesis. cAMP then binds to the regulatory 1 A subunits (R) of protein kinase A (PKA), the predominant effector of cAMP. Upon cAMP binding, the catalytic subunits (C) dissociate from the R subunits and phosphorylate numerous target proteins, including cAMP-responsive binding elements (CREB) and the phosphodiesterases (PDEs; such as PDE3A and PDE4D). CREB activates the transcription of cAMP-responsive genes. Intracellular cAMP is then deactivated by PDEs, including PDE4D and PDE3A. The main clinical features of pseudohypoparathyroidism (PHP) and related disorders are due to molecular defects within the PTH–PTHrP signalling pathway, with the exception, perhaps, of ectopic ossification. The diseases caused by alterations in the genes that encode the indicated proteins are shown in blue boxes. Differential diagnoses are shown in grey boxes. CRE, cAMP response element; HDAC4, histone deacetylase 4; G protein, trimer α, β and γ; HTNB, autosomal dominant hypertension and brachydactyly type E syndrome; PHP, pseudohypoparathyroidism; PHP1A, pseudohypoparathyroidism type 1A; PHP1B, pseudohypoparathyroidism type 1B; PHP1C, pseudohypoparathyroidism type 1C; POH, progressive osseous heteroplasia; PPHP, pseudopseudohypoparathyroidism; PTHLH, parathyroid hormone-like hormone; TF, transcription factor; TRPS1, zinc-finger transcription factor TRPS1.
Paper: Diagnosis and management of pseudohypoparathyroidism and related disorders: first international Consensus Statement. Giovanna Mantovani, et al. Nat Rev Endocrinol. 2018;14(8):476-500. PMC6541219, F1
Pathway figure: Diagnosis and management of pseudohypoparathyroidism and related disorders: first international Consensus Statement
